An enzyme

[Reaction]
testololactone + H2O = testolate

[Reactions in KEGG]
Testololactone + H2O <=> Testolate (R03641)

[Substrates]
testololactone; H2O

[Products]
testolate

Name of this enzyme: steroid-lactonase
EC 3.1.1.37
Class: Hydrolases > Acting on ester bonds > Carboxylic-ester hydrolases
Systematic name: testololactone lactonohydrolase

[History]
EC 3.1.1.37 created 1972

[References]
HOLMLUND CE and BLANK RH. PREPARATION AND PROPERTIES OF A STEROID LACTONASE. Arch Biochem Biophys 109:29-35 (1965) PMID:14281950
